Enzyme: gluconate 2-dehydrogenase (acceptor)
EC 1.1.99.3
Class: Oxidoreductases > Acting on the CH-OH group of donors > With unknown physiological acceptors
Systematic name: D-gluconate:acceptor 2-oxidoreductase
Also called: gluconate oxidase; gluconate dehydrogenase; gluconic dehydrogenase; D-gluconate dehydrogenase; gluconic acid dehydrogenase; 2-ketogluconate reductase; D-gluconate dehydrogenase, 2-keto-D-gluconate-yielding; D-gluconate:(acceptor) 2-oxidoreductase

## Reaction
- D-gluconate + acceptor = 2-dehydro-D-gluconate + reduced acceptor

## Reactions in KEGG
- D-Gluconic acid + FAD <=> 2-Keto-D-gluconic acid + FADH2 (R01741)
- D-Gluconic acid + Acceptor <=> 2-Keto-D-gluconic acid + Reduced acceptor (R01742)

## Substrates
- D-gluconate; acceptor

## Products
- 2-dehydro-D-gluconate; reduced acceptor

## Pathways
- Pentose phosphate pathway (map00030)
- Metabolic pathways (map01100)
- Microbial metabolism in diverse environments (map01120)

## Comment
- A flavoprotein (FAD).

## Orthologs
- gluconate 2-dehydrogenase (acceptor) , cytochrome c subunit (K06150)
- gluconate 2-dehydrogenase gamma chain (K06152)
- gluconate 2-dehydrogenase alpha chain (K06151)

## History
- EC 1.1.99.3 created 1961, modified 1976, modified 1989

## References
- Matsushita K et al. D-Gluconate dehydrogenase from bacteria, 2-keto-D-gluconate-yielding, membrane-bound. Methods Enzymol 89 Pt D:187-93 (1982) PMID:6815420
- RAMAKRISHNAN T and CAMPBELL JJ. Gluconic dehydrogenase of Pseudomonas aeruginosa. Biochim Biophys Acta 17:122-7 (1955) PMID:13239635
